Class: transporter

Members:
Vesicular inhibitory amino acid transporter: SLC32A1 (solute carrier family 32 member 1)

Target family: SLC32 vesicular inhibitory amino acid transporter